PH1, pleckstrin homologue 1 (Arabidopsis thaliana)
==================================================

Lipid-related gene in the LIPID MAPS Proteome Database (LMP010927). Gene ID 817520. UniProt Q9ST43.

Synonyms: ATPH1; PH1; pleckstrin homologue 1; T27A16.20; T27A16_20
Alternate names: pleckstrin homologue 1
Summary: Encodes a protein containing one PH (pleckstrin homology) domain with a short N-terminal extension
Function: Binds specifically to phosphatidylinositol 3-phosphate (PtdIns3P), but not to other phosphoinositides. {ECO:0000269 PubMed:11001876}.
Similarity: Contains 1 PH domain. {ECO:0000255 PROSITE- ProRule:PRU00145}.
Subcellular Location: Cytoplasm {ECO:0000305}.
Subunit: Binds PtdIns3P.
Tissue Specificity: Ubiquitously expressed. {ECO:0000269 Ref.1}.
GO function: lipid binding (IEA)
GO component: cytoplasm (IEA)
Domains: Pleckstrin homology domain; Pleckstrin homology-like domain